D-ribose degradation in Haemophilus influenzae (strain PittEE)

Class: Carbohydrate metabolism

Sub-pathway: D-ribose 5-phosphate from beta-D-ribopyranose
Step 1 of 2: D-ribose pyranase, gene rbsD (CGSHiEE_00485), UniProt A5U9Z0, EC 5.4.99.62
  beta-D-ribopyranose = beta-D-ribofuranose [RHEA:25432]
  Location: Cytoplasm
  Evidence for the pathway: by sequence model
